5-amino-1-(5-phospho-beta-D-ribosyl)imidazole formate-lyase (5-hydroxybenzimidazole-forming)
KEGG reaction R11919

Equation
Aminoimidazole ribotide + S-Adenosyl-L-methionine + Reduced acceptor <=> 5-Hydroxybenzimidazole + 5'-Deoxyadenosine + L-Methionine + Formate + Ammonia + Orthophosphate + Acceptor

Compounds
* Orthophosphate (C00009, H3PO4)
* Ammonia (C00014, NH3)
* S-Adenosyl-L-methionine (C00019, C15H22N6O5S)
* Acceptor (C00028)
* Reduced acceptor (C00030)
* Formate (C00058, CH2O2)
* L-Methionine (C00073, C5H11NO2S)
* Aminoimidazole ribotide (C03373, C8H14N3O7P)
* 5'-Deoxyadenosine (C05198, C10H13N5O3)
* 5-Hydroxybenzimidazole (C21764, C7H6N2O)

Substrate-product pairs
* Formate / Aminoimidazole ribotide (RC03252)

Pathways
* Porphyrin metabolism (map00860)
* Metabolic pathways (map01100)

Enzymes
* 5-hydroxybenzimidazole synthase (EC 4.1.99.23)

Orthologs
* 5-hydroxybenzimidazole synthase (bzaA_B, K22465)
* 5-hydroxybenzimidazole synthase (bzaF, K22466)

Cross-references
* RHEA: 53507
